AMOTL1 (angiomotin like 1)
Signalling relations curated in SPIKE. Organism: Homo sapiens.

Interacts with: MAGI2 (Y2H) [PMID 17145710]